# Epidermis, corolla (part 2 of 2)

Organism: Nicotiana attenuata
Source: GreenCells
Tissue: corolla

Markers from single-cell data (mRNA), continued:
- LOC109215320
- LOC109241700
- LOC109240697
- LOC109206433
- LOC109238952
- LOC109237600
- LOC109206297
- LOC109244946
- LOC109235688
- LOC109239118
- LOC109238406
- LOC109237328
- LOC109227248
- LOC109212979
- LOC109231311
- LOC109240160
- LOC109232877
- LOC109209549
- LOC109226523 (transcription factor IIIA-like)
- LOC109215029
- LOC109235492
- LOC109229410
- LOC109232053
- LOC109231976
- LOC109237385
- LOC109217499
- A4A49_60174
- LOC109238643
- LOC109231814 (uncharacterized WD repeat-containing protein alr3466-like)
- LOC109224056
- LOC109223223
- LOC109228492
- LOC109210829
- LOC109217901
- LOC109233150
- LOC109236623
- LOC109237684
- LOC109208972
- LOC109212550 (serine/threonine-protein kinase STY46-like)
- LOC109236383
- LOC109210755
- LOC109237160
- LOC109229396
- LOC109225453
- LOC109228667
- LOC109214866 (uncharacterized LOC109214866)
- A4A49_02431
- LOC109241322
- LOC109237978
- LOC109233112
- LOC109241876
- A4A49_64820
- LOC109214688 (lysine-specific demethylase JMJ706-like)
- LOC109243645
- LOC109218062 (uncharacterized LOC109218062)
- LOC109244911 (uncharacterized LOC109244911)
- LOC109243960
- LOC109218414
- LOC109229289
- LOC109217602
- LOC109239717
- LOC109231080
- LOC109227947 (kinesin-like protein KIN-UA)
- LOC109219066
- LOC109231357
- LOC109229400
- LOC109206726
- LOC109223713
- LOC109234201
- LOC109244093
- A4A49_17086
- LOC109243620
- LOC109229244
- LOC109229363
- LOC109231250
- LOC109224935
- PAP1_2
- LOC109229484
- LOC109229030
- LOC109228510
- LOC109241813
- LOC109230831
- LOC109217983 (glutathione S-transferase U10-like)
- LOC109236937
- LOC109232065
- LOC109208556
- LOC109243338
- LOC109244657
- LOC109206654 (myb-like protein V)
- LOC109205893
- LOC109218456 (G-protein coupled receptor 1)
- LOC109227411
- LOC109243607
- LOC109223720
- LOC109232033
- LOC109232330
- LOC109229664
- LOC109238729
- LOC109213979 (putative UDP-sugar transporter DDB_G0278631)
- LOC109219676
- LOC109215620
- LOC109212415
- LOC109233425
- LOC109233295
- LOC109223431 (beta-1,3-galactosyltransferase 7)
- LOC109236689 ((6-4)DNA photolyase-like)
- LOC109214856
- LOC109231936
- LOC109226817
- LOC109243936
- LOC109244935
- LOC109240610
- LOC109211556
- A4A49_32053
- LOC109212694
- LOC109244129
- LOC109238039
- LOC109214491
- LOC109230806
- SAUR32_10
- LOC109214185
- A4A49_09591
- LOC109224940
- LOC109207344
- LOC109216756 (uncharacterized LOC109216756)
- A4A49_33923
- LOC109215410
- LOC109216962
- LOC109234128
- CHR28_3
- LOC109216189
- LOC109229557
- LOC109234142
- LOC109235610
- LOC109229007
- LOC109217580
- LOC109208465
- LOC109224075 (zinc finger CCCH domain-containing protein 25-like)
- LOC109233307
- LOC109206947
- LOC109216537
- LOC109226585
- LOC109225307
- LOC109209704
- LOC109218463
- LOC109223283
- A4A49_09273
- LOC109210422
- LOC109238831
- LOC109229581
- LOC109213954
- LOC109227460
- A4A49_08019
- LOC109225256 (superoxide dismutase [Cu-Zn])
- POLX_82
- MED23_2
- LOC109232558
- LOC109207933 (uncharacterized LOC109207933)
- LOC109223689
- LOC109232034
- LOC109226802
- LOC109224802
- LOC109205955
- LOC109223930
- LOC109225894
- LOC109206211
- LOC109233326
- LOC109238938
- LOC109235709
- LOC109214257
- LOC109206874
- LOC109235377
- LOC109218966 (DNA helicase INO80)
- LOC109243054
- LOC109215665
- LOC109220109
- LOC109212103
- LOC109205305
- LOC109206011
- LOC109229241
- LOC109213236
- LOC109214848
- LOC109234331
- LOC109233285
- LOC109233486
- LOC109236688
- LOC109207703 (chromatin modification-related protein EAF1 B-like)
- LOC109243672
- LOC109214639
- HULK3
- LOC109238104
- LOC109236424
- LOC109230974
- LOC109238373
- LOC109219675
- LOC109206736
- LOC109242455
- LOC109226570
- LOC109229642 (aladin)
- LOC109208037 (transcription factor TFIIIB component B'' homolog)
- LOC109228519
- LOC109241298
- LOC109215463
- LOC109234047
- LOC109243935
- LOC109234429
- LOC109240141
- LOC109238140
- LOC109225428
- LOC109216774
- LOC109221726
- LOC109233305
- LOC109232189
- LOC109223303
- LOC109227990
- LOC109215790
- LOC109211780 (peptidyl-prolyl cis-trans isomerase FKBP43)
- LOC109214893
- LOC109213414
- LOC109234564
- LOC109225249
- LOC109212207
- LOC109213338
- SAUR32_5
- LOC109235755
- LOC109237828
- LOC109218420
- JMJ14
- LOC109224879
- LOC109225814 (pre-rRNA-processing protein ESF1)
- LOC109239166
- LOC109220787
- LOC109209616
- ATX2
- LOC109227226
- LOC109237799
- LOC109209070
- LOC109229459
- LOC109208227
- LOC109210898
- LOC109220033
- LOC109224851
- LOC109206735 (transcription factor IIIB 90 kDa subunit)
- LOC109210467
- LOC109218458 (serine/threonine-protein kinase At5g01020-like)
- LOC109206584
- LOC109229032
- LOC109236730
- A4A49_11460
- A4A49_01887
- LOC109223665
- LOC109232096
- LOC109212395
- LOC109231338
- LOC109226980
- LOC109223653
- LOC109219266
- LOC109225289
- LOC109211314
- LOC109214636
- LOC109232225
- LOC109232245
- LOC109207860
- LOC109205225
- LOC109209585
- LOC109213942
- LOC109213482
- LOC109210094
- LOC109235607
- LOC109210614 (disease resistance RPP13-like protein 4)
- LOC109209267
- LOC109211245
- LOC109214529
- LOC109216626
- LOC109215281
- LOC109229033
- LOC109215973
- LOC109234051
- LOC109241360
- LOC109233219
- SNRNP25_0
- LOC109209341
- LOC109243885
- LOC109205306 (elongation factor-like GTPase 1)
- LOC109226864
- LOC109216954
- LOC109226479 (putative late blight resistance protein homolog R1B-16)
- LOC109230235
- LOC109229298
- LOC109213214
- LOC109225298
- INO80_2
- LOC109213260
- A4A49_59708
- LOC109240463
- LOC109231121
- LOC109228768 (xyloglucan endotransglucosylase/hydrolase protein 22-like)
- LOC109223745
- LOC109225594
- LOC109243869
- LOC109206323
- LOC109225607
- LOC109228717
- LOC109232918
- LOC109234123
- LOC109235615
- LOC109215535
- LOC109243469
- LOC109230165
- LOC109223805
- LOC109207062 (trafficking protein particle complex subunit 8)
- LOC109209894
- LOC109244380
- LOC109213949
- LOC109244204
- LOC109223797
- LOC109208649
- LOC109209544
- LOC109210205
- LOC109223682
- LOC109211628
- LOC109220567
- LOC109241889
- LOC109208713
- LOC109210074
- LOC109243748
- LOC109223433
- LOC109241794
- LOC109208011 (caffeoylshikimate esterase-like)
- LOC109223714
- LOC109237620
- LOC109210047
- LOC109229732
- LOC109238910
- LOC109210024
- A4A49_29473
- LOC109242993
- LOC109241555
- LOC109213518
- LOC109205243 (heat shock cognate 70 kDa protein 1-like)
- LOC109217357
- LOC109224531
- LOC109212975
- LOC109238100
- LOC109244812
- LOC109206770
- LOC109238346
- LOC109229257
- ATPA_4
- LOC109228599 (uncharacterized LOC109228599)
- LOC109237332
- A4A49_35106
- LOC109241482
- LOC109210220
- LOC109234028
- LOC109215024 (serine/threonine-protein phosphatase BSL3)
- LOC109227123
- LOC109223189
- LOC109244242
- LOC109228527
- LOC109230706
- LOC109225826
- LOC109215718
- LOC109214795
- LOC109224360
- LOC109213190
- LOC109230980
- LOC109228986
- LOC109208034 (uncharacterized LOC109208034)
- LOC109228629
- LOC109244636
- LOC109212622
- LOC109227506
- LOC109217653
- LOC109223891
- A4A49_26503
- LOC109209814
- LOC109223829
- LOC109231362
- LOC109235503
- LOC109221292
- LOC109239081
- LOC109233137
- A4A49_21065
- LOC109217658
- A4A49_10965
- LOC109244748
- LOC109238820
- LOC109229047
- A4A49_01737
- LOC109238799
- LOC109233047
- LOC109223924
- LOC109228458
- LOC109239260
- LOC109210226
- LOC109224299
- LOC109220390
- LOC109210228
- LOC109225353
- LOC109239055
- LOC109238749
- LOC109207476 (CTL-like protein DDB_G0288717)
- LOC109242543
- LOC109223539
- LOC109231206
- LOC109238998 (DNA repair protein UVH3)
- LOC109223231
- LOC109208334
- LOC109223559
- LOC109217902
- A4A49_14253
- LOC109225850
- LOC109229730
- LOC109205993 (protein starmaker)
- LOC109216781
- LOC109215241
- LOC109236697
- LOC109239145
- LOC109228767
- LOC109234225
- A4A49_16953
- LOC109215223
- LOC109239588
- LOC109208734
- LOC109220251
- LOC109241286
- LOC109235716
- LOC109232926
- LOC109227280
- LOC109244843
- LOC109227450
- LOC109215018
- LOC109229648 (transcriptional corepressor SEUSS-like)
- LOC109234248
- LOC109241506
- LOC109210219
- LOC109220439
- UBP12_6
- LOC109210377
- LOC109244423
- LOC109239660
- LOC109228148
- LOC109206886
- LOC109226965 (probable polyamine oxidase 4)
- LOC109243649
- LOC109216158
- LOC109226951
- LOC109238824
- LOC109241934
- NHL3_0
- LOC109223718
- A4A49_04313
- LOC109208552 (probable galacturonosyltransferase-like 1)
- LOC109240834
- LOC109225861
- A4A49_03274
- LOC109218179
- LOC109209257
- LOC109209170
- LOC109212625
- LOC109215568 (uncharacterized LOC109215568)
- LOC109210008 (uncharacterized LOC109210008)
- LOC109223297
- LOC109237875
- LOC109235172
- LOC109227338 (CLP protease regulatory subunit CLPX3, mitochondrial)
- LOC109206708
- LOC109222696
- LOC109238516 (two pore calcium channel protein 1A)
- LOC109231972
- LOC109226734
- LOC109215078
- LOC109209434
- ND3_1
- LOC109225257 (mitochondrial uncoupling protein 5-like)
- LOC109218154
- LOC109223941
- LOC109230881
- LOC109232297
- LOC109230009
- LOC109220268
- LOC109223694
- LOC109225578
- LOC109235510
- LOC109227166
- LOC109207356
- LOC109213733
- LOC109240024
- LOC109208588 (ferredoxin-thioredoxin reductase catalytic chain, chloroplastic)
- LOC109228154
- LOC109223688
- LOC109233103
- LOC109230409 (uncharacterized protein At1g76070)
- LOC109225864
- ATPB_0
- LOC109226451
- LOC109210225
- LOC109242625
- TPLATE_3
- A4A49_29822
- LOC109243668
- LOC109242246
- LOC109244135
- LOC109242266
- LOC109230853
- LOC109242422
- LOC109243923
- LOC109233624
- LOC109243740
- LOC109229738
- LOC109208145
- LOC109229908
- LOC109223342
- LOC109242238
- LOC109208218
- LOC109215933
- LOC109227421
- LOC109229218 (CBL-interacting protein kinase 2)
- LOC109212655
- LOC109206537
- LOC109237124
- LOC109233136
- LOC109210252
- LOC109238251 (eukaryotic initiation factor 4A-11)
- LOC109206591
- LOC109215455
- LOC109220839
- LOC109236713
- LOC109235788
- LOC109210417
- LOC109233379
- LOC109225713
- LOC109208431 (phospho-N-acetylmuramoyl-pentapeptide-transferase homolog)
- LOC109236873
- LOC109245036
- LOC109212240
- LOC109207518
- LOC109237403
- LOC109228301
- LOC109242294
- LOC109240378
- LOC109220793
- LOC109242352
- LOC109243739
- LOC109226971
- LOC109226470
- LOC109231145
- LOC109211938
- LOC109234498
- ND5
- LOC109227382 (BI1-like protein)
- LOC109225590
- LOC109211054
- LOC109209083
- LOC109205909
- LOC109242276
- LOC109241319
- LOC109233349
- A4A49_66093
- LOC109205419
- LOC109242473
- LOC109210442
- LOC109234104
- LOC109210979
- LOC109210257
- LOC109235135
- LOC109227401 (protein NRT1/ PTR FAMILY 8.1-like)
- LOC109234378
- LOC109238053
- LOC109225583
- LOC109217092
- LOC109217923
- LOC109244996 (phospholipid-transporting ATPase 3-like)
- LOC109229004
- LOC109205180
- LOC109211224
- LOC109239489
- LOC109239864
- LOC109224016
- LOC109210540 (polyubiquitin 4)
- LOC109233429
- LOC109209730
- LOC109237671
- LOC109207566 (chaperone protein dnaJ A6, chloroplastic-like)
- LOC109238934 (wall-associated receptor kinase-like 14)
- LOC109242827 (histone-lysine N-methyltransferase ASHH2-like)
- A4A49_60053
- LOC109206946
- LOC109215884
- LOC109233322
- LOC109212805
- LOC109237063
- LOC109229647
- LOC109240560
- LOC109231172
- LOC109227304
- LOC109241703
- LOC109209327 (peptidyl-prolyl cis-trans isomerase FKBP17-1, chloroplastic)
- LOC109206160
- LOC109227124
- LOC109205515
- LOC109229178
- LOC109217571
- LOC109237073
- LOC109214627
- LOC109206593
- LOC109238540
- LOC109207827
- LOC109229578
- RPL2_0
- LOC109213802 (monoacylglycerol lipase)
- LOC109215481
- LOC109237304
- LOC109214600
- LOC109212483
- LOC109217348
- LOC109238221
- LOC109233424
- LOC109242900
- LOC109206311 (CSC1-like protein At1g32090)
- LOC109225431
- LOC109230829
- LOC109239879
- LOC109218814
- LOC109221634 (CBL-interacting serine/threonine-protein kinase 14-like)
- LOC109216254
- LOC109229437
- LOC109215008
- LOC109218635
- LOC109215554
- LOC109214561
- LOC109217403
- LOC109212669
- LOC109228860
- LOC109240176 (lysine-specific demethylase JMJ25-like)
- LOC109209772
- LOC109229495
- LOC109205750
- LOC109229112
- LOC109241635
- LOC109242733
- LOC109221990
- LOC109240094
- LOC109205293
- LOC109211321
- LOC109235448
- LOC109206143
- LOC109227203 (uncharacterized LOC109227203)
- LOC109227108 (ABC transporter D family member 2, chloroplastic)
- LOC109234340
- LOC109216288
- LOC109224010
- LOC109242211
- LOC109212940 (heat shock cognate 70 kDa protein)
- LOC109220809
- LOC109215556
- LOC109241013
- LOC109244660
- LOC109229001
- LOC109232255
- LOC109209099
- LOC109212656
- LOC109205536
- LOC109232419
- LOC109227206
- LOC109223349
- LOC109223244
- LOC109209201
- LOC109233501
- LOC109236625
- LOC109237321
- LOC109244056
- LOC109221174
- LOC109242032
- LOC109237517 (uncharacterized LOC109237517)
- LOC109220917
- A4A49_65307
- LOC109210310
- LOC109227048
- LOC109217779
- LOC109212456
- LOC109225646 (uncharacterized LOC109225646)
- LOC109219032
- LOC109232243
- LOC109207548
- LOC109238494
- LOC109244287
- LOC109233456 (ammonium transporter 2)
- LOC109226511
- LOC109216330
- LOC109230824
- LOC109222932 (kinesin-like protein KIN-7E)
- LOC109230920
- LOC109240918
- LOC109205406 (ras-related protein RABB1b)
- LOC109206685
- LOC109237067
- LOC109211749 (protein PHOTOPERIOD-INDEPENDENT EARLY FLOWERING 1)
- LOC109223178 (B-box zinc finger protein 19-like)
- LOC109232954
- LOC109217373
- LOC109224072
- LOC109219366
- LOC109227246
- LOC109207004
- LOC109223345
- LOC109240660
- LOC109228512
- LOC109220073
- LOC109209100
- LOC109205908
- LOC109234502
- LOC109211497
- LOC109210316
- LOC109241659
- LOC109205301
- LOC109233298
- LOC109228905
- LOC109225192
- LOC109224784
- LOC109228836
- LOC109227200
- LOC109234418
- LOC109212033 (calmodulin-binding protein 25-like)
- LOC109243170
- LOC109225680
- LOC109241429
- LOC109212848 (GDP-mannose 4,6 dehydratase 1)
- LOC109235482
- LOC109214797
- LOC109244908
- LOC109208363
- LOC109208062
- LOC109238819
- LOC109209309
- LOC109230827
- LOC109213796
- LOC109216815
- LOC109217176
- LOC109235164
- LOC109238894
- LOC109211766
- LOC109216368
- LOC109240722
- LOC109211215
- LOC109209630
- LOC109234265
- LOC109218144
- LOC109230918
- LOC109214005
- LOC109216975
- LOC109206943 (uncharacterized LOC109206943)
- LOC109227442
- LOC109234488
- A4A49_14723
- LOC109242051
- LOC109235227
- LOC109225157
- LOC109226718
- LOC109226751 (ankyrin repeat-containing protein At5g02620)
- LOC109244530
- LOC109232108
- LOC109226607 (protein LAZ1-like)
- LOC109227288
- LOC109237027
- LOC109213526
- LOC109206919
- LOC109209072
- LOC109215844
- LOC109228522
- LOC109234043
- LOC109210812
- LOC109224025
- LOC109242666
- LOC109214635
- LOC109242871
- LOC109240712
- LOC109229331
- LOC109238500
- LOC109205300
- LOC109207266
- A4A49_42013
- LOC109237481
- LOC109242858
- LOC109224791 (eukaryotic translation initiation factor 4G)
- LOC109214614
- LOC109235741
- LOC109236395
- LOC109234358 (DEAD-box ATP-dependent RNA helicase 10-like)
- LOC109225535
- LOC109215508
- LOC109242527 (MLO-like protein 8)
- LOC109214367
- LOC109207711
- LOC109216835
- LOC109220309
- LOC109224904
- LOC109228901
- LOC109235469
- LOC109214630
- LOC109221780
- LOC109229301
- LOC109231386
- LOC109217395
- LOC109228509
- LOC109221898
- LOC109240090
- LOC109205824
- LOC109228847
- LOC109217032
- LOC109206384
- LOC109244275
- LOC109223565
- LOC109237590
- LOC109223617
- LOC109208083
- LOC109218309
- LOC109224239
- LOC109214011
- LOC109217643
- LOC109219970
- LOC109240903 (pectin acetylesterase 8-like)
- LOC109229555
- LOC109228747
- LOC109226888
- LOC109236452
- LOC109231211
- LOC109231123
- LOC109242610
- LOC109230882
- LOC109226435
- LOC109235590
- LOC109243040
- LOC109225154
- LOC109207035
- LOC109214269
- LOC109208838
- LOC109232428
- LOC109213286 (BRASSINOSTEROID INSENSITIVE 1-associated receptor kinase 1-like)
- LOC109219209
- LOC109243853
- LOC109232395
- LOC109244207
- LOC109212795
- LOC109212968
- LOC109226701
- LOC109231139
- LOC109232123
- LOC109225196
- LOC109244426 (AP-2 complex subunit alpha-1-like)
- LOC109216472
- LOC109241381 (uncharacterized LOC109241381)
- LOC109239324
- LOC109213048 (inositol-tetrakisphosphate 1-kinase 1-like)
- LOC109213304
- LOC109215517 (autophagy-related protein 11)
- LOC109210246
- LOC109243343
- LOC109237356
- LOC109206480
- LOC109209798
- LOC109243112
- LOC109242897
- LOC109224906
- LOC109237102
- LOC109211598
- LOC109241084
- LOC109229015
- LOC109239398
- AAA1_8
- LOC109237956
- LOC109208870
- LOC109235486
- LOC109206652
- LOC109229201
- LOC109214268
- LOC109225528
- atp4
- LOC109214842
- LOC109221108
- LOC109215080 (uncharacterized LOC109215080)
- LOC109209189
- LOC109244310
- LOC109234166
- LOC109238372
- LOC109216293
- LOC109241553
- LOC109237050
- LOC109238485
- LOC109240600 (probable polyamine oxidase 2)
- LOC109242132
- LOC109224048
- LOC109224796
- LOC109207498
- LOC109229844
- LOC109216795
- LOC109208394
- LOC109214965
- LOC109217842
- LOC109211857
- LOC109218955
- LOC109212023
- LOC109220952
- LOC109211487
- LOC109226814
- LOC109240542
- LOC109206611
- LOC109223288
- LOC109224799
- LOC109225449
- LOC109243407
- LOC109235392
- LOC109233342
- LOC109217493
- LOC109221066
- LOC109238745
- LOC109209385
- LOC109219205
- LOC109243061
- LOC109223988
- LOC109241361
- LOC109213797
- ATPA_0
- LOC109226580
- A4A49_17535
- LOC109213027
- LOC109233416
- LOC109232868
- LOC109243926
- LOC109220748
- LOC109242388
- LOC109233208
- LOC109232151
- LOC109234563
- LOC109234235
- LOC109210407 (uncharacterized protein At4g14450, chloroplastic-like)
- LOC109210690
- LOC109226862
- LOC109205302
- FDGOGAT
- LOC109205274
- LOC109215886
- LOC109211841
- LOC109208607 (SURP and G-patch domain-containing protein 1-like protein)
- LOC109232185
- LOC109231000
- LOC109234616
- LOC109224054
- LOC109235576
- LOC109236242
- LOC109233185
- LOC109207172
- LOC109236943
- LOC109241637
- LOC109213864
- LOC109238345
- LOC109230587
- A4A49_29247
- LOC109243125
- LOC109242208
- LOC109214374 (ankyrin repeat domain-containing protein 13C-B)
- LOC109239604 (midasin)
- LOC109213789
- LOC109233009
- LOC109228947
- LOC109227067
- LOC109215044
- LOC109236483
- LOC109226455
- LOC109228880
- LOC109213145
- LOC109206050
- LOC109244674
- LOC109212735
- LOC109225839 (zinc finger protein 598-like)
- LOC109216170 (probable CDP-diacylglycerol--inositol 3-phosphatidyltransferase 2)
- LOC109223312
- LOC109207063
- LOC109215688
- LOC109210666
- LOC109234610
- LOC109219329 (xyloglucan endotransglucosylase/hydrolase protein 15-like)
- LOC109234887
- LOC109209802 (UV-B-induced protein At3g17800, chloroplastic-like)
- LOC109228369
- LOC109231764
- LOC109236552
- LOC109229655 (FAD synthase-like)
- LOC109220788
- LOC109233292
- LOC109219800
- LOC109212824
- A4A49_01936
- LOC109226533 (probable receptor-like protein kinase At5g24010)
- LOC109225555
- LOC109214484
- LOC109205508
